PHO89 (SGD:S000000500)
Organism: Saccharomyces cerevisiae S288C
Type: Gene Ontology causal activity model

Annotated activities:
- PHO89 acts in transmembrane transport [mutant phenotype: PMID 9671031]
- PHO89 acts in phosphate ion transport [mutant phenotype: PMID 9671031]
- PHO89 acts in phosphate ion transmembrane transport [direct assay: PMID 23216645]
- PHO89 has sodium:phosphate symporter activity [mutant phenotype: PMID 9671031]
Other statements:
- PHO89 (located in endoplasmic reticulum) [high throughput direct assay: PMID 26928762]
- PHO89 (located in plasma membrane) [mutant phenotype: PMID 9671031]